# hsa-miR-138-1-3p

Organism: Homo sapiens
Source: DIANA-TarBase

Experimentally supported targets (82):
- PEX13 (peroxisomal biogenesis factor 13)
- FAM107B (family with sequence similarity 107 member B)
- DOCK4 (dedicator of cytokinesis 4)
- ZNF224 (zinc finger protein 224)
- PARP16 (poly(ADP-ribose) polymerase family member 16)
- XPOT (exportin for tRNA)
- SPTAN1 (spectrin alpha, non-erythrocytic 1)
- RPL23A (ribosomal protein L23a)
- AXL (AXL receptor tyrosine kinase)
- HACL1 (2-hydroxyacyl-CoA lyase 1)
- CRKL (CRK like proto-oncogene, adaptor protein)
- CTBP1 (C-terminal binding protein 1)
- MARCHF7 (membrane associated ring-CH-type finger 7)
- TIAM2 (TIAM Rac1 associated GEF 2)
- MRFAP1 (Morf4 family associated protein 1)
- STK17B (serine/threonine kinase 17b)
- TNPO1 (transportin 1)
- ELAVL1 (ELAV like RNA binding protein 1)
- GORASP1 (golgi reassembly stacking protein 1)
- SLC4A7 (solute carrier family 4 member 7)
- AFAP1 (actin filament associated protein 1)
- TLK2 (tousled like kinase 2)
- USP18 (ubiquitin specific peptidase 18)
- PPP1R15A (protein phosphatase 1 regulatory subunit 15A)
- ACTB (actin beta)
- PNISR (PNN interacting serine and arginine rich protein)
- ARF1 (ARF GTPase 1)
- RIF1 (replication timing regulatory factor 1)
- NUP43 (nucleoporin 43)
- OTUD7B (OTU deubiquitinase 7B)
- KANSL3 (KAT8 regulatory NSL complex subunit 3)
- TMEM68 (transmembrane protein 68)
- PURA (purine rich element binding protein A)
- SHOC2 (SHOC2 leucine rich repeat scaffold protein)
- BAG4 (BAG cochaperone 4)
- DUSP5 (dual specificity phosphatase 5)
- CSDE1 (cold shock domain containing E1)
- TFDP2 (transcription factor Dp-2)
- NFE2L2 (NFE2 like bZIP transcription factor 2)
- DOCK7 (dedicator of cytokinesis 7)
- ASAH1 (N-acylsphingosine amidohydrolase 1)
- XRN1 (5'-3' exoribonuclease 1)
- NT5E (5'-nucleotidase ecto)
- PURB (purine rich element binding protein B)
- QNG1 (Q-nucleotide N-glycosylase 1)
- TNFSF15 (TNF superfamily member 15)
- GGNBP2 (gametogenetin binding protein 2)
- DONSON (DNA replication fork stabilization factor DONSON)
- AP2B1 (adaptor related protein complex 2 subunit beta 1)
- TTYH3 (tweety family member 3)
- MTSS2 (MTSS I-BAR domain containing 2)
- CLK1 (CDC like kinase 1)
- RNF115 (ring finger protein 115)
- CCT2 (chaperonin containing TCP1 subunit 2)
- ASB1 (ankyrin repeat and SOCS box containing 1)
- EIF4E2 (eukaryotic translation initiation factor 4E family member 2)
- ZFP36L1 (ZFP36 like 1 zinc finger CCCH-type)
- ANLN (anillin, actin binding protein)
- SYNE3 (spectrin repeat containing nuclear envelope family member 3)
- DYNC1H1 (dynein cytoplasmic 1 heavy chain 1)
- FBXO38 (F-box protein 38)
- CLIC4 (CLIC family member 4)
- TRIP12 (thyroid hormone receptor interactor 12)
- AHNAK (AHNAK nucleoprotein)
- ANKRD13A (ankyrin repeat domain 13A)
- HYCC2 (hyccin PI4KA lipid kinase complex subunit 2)
- RELT (RELT TNF receptor)
- MARK3 (microtubule affinity regulating kinase 3)
- H1-5 (H1.5 linker histone, cluster member)
- MTA2 (metastasis associated 1 family member 2)
- CCNT2 (cyclin T2)
- ANKFY1 (ankyrin repeat and FYVE domain containing 1)
- SRRM2 (serine/arginine repetitive matrix 2)
- MAP1B (microtubule associated protein 1B)
- LNPEP (leucyl and cystinyl aminopeptidase)
- TERF2IP (TERF2 interacting protein)
- UBXN4 (UBX domain protein 4)
- PNN (pinin, desmosome associated protein)
- NAB1 (NGFI-A binding protein 1)
- ZFP36L2 (ZFP36 like 2 zinc finger CCCH-type)
- UBR4 (ubiquitin protein ligase E3 component n-recognin 4)
- SLMAP (sarcolemma associated protein)
